Protein: YWHAB (tyrosine 3-monooxygenase/tryptophan 5-monooxygenase activation protein beta)
Species: Homo sapiens
Database: PhosphoSitePlus regulatory sites
Protein type: Adaptor/scaffold
UniProt: P31946-2

Modified sites with a known effect (6):
- K49 acetylation: NLLSVAYkNVVGARR | domain 14-3-3 | function: intracellular localization; activity, inhibited | process: cell differentiation, induced | note: osteogenesis | PMID 34379822
- K51 acetylation: NLLSVAYkNVVGARR | domain 14-3-3 | function: molecular association, regulation; intracellular localization; activity, inhibited | process: cell differentiation, induced | protein binding: SYNPO (disrupted) | note: osteogenesis | PMID 23840712; 34379822
- K77 acetylation: KTERNEKkQQMGKEY | domain 14-3-3 | function: molecular association, regulation | protein binding: SYNPO (disrupted) | PMID 23840712
- K117 acetylation: NATQPESkVFYLKMK | domain 14-3-3 | function: molecular association, regulation | protein binding: SYNPO (disrupted) | PMID 23840712
- K122 acetylation: ESKVFYLkMKGDYFR | domain 14-3-3 | function: molecular association, regulation | protein binding: SYNPO (disrupted) | PMID 23840712
- S186 phosphorylation: FYYEILNsPEKACSL | domain 14-3-3 | function: molecular association, regulation | protein binding: Abl iso2 (disrupted) | PMID 15696159
